Pathway figure: Integrin A5B1 bidirectional signaling pathway diagram
Paper: Role and mechanism of Integrin α5β1 in bone formation and disease. Xiaoying Li, et al. Front Cell Dev Biol. 2025;13(NA). PMC12391163, F1
Text mining of the figure suggests these Homo sapiens genes: SRC, RHOA, BAD, CDC42

Caption: Integrin α5β1 bidirectional signaling pathway diagram. In the “outside-in” signaling pathway, integrin α5β1 binds to ligands such as ECM, activating downstream signaling pathways through molecules like FAK and Src, such as MAPK and PI3K. This regulates cell survival, proliferation, adhesion, and migration, as well as extracellular matrix assembly. In the “inside-out” signaling mechanism, integrin α5β1 activation promotes the regulation of interactions between cells and the ECM. Intracellular calcium levels, PKC, TGF-β signals, and key proteins such as Talin and Kindlin bind to the β1 tail of integrin, activating the conformational change of integrin α5β1 (figure generated through BioRender.com)
